The Chlamydial Inclusion Membrane Protein, MrcA (MrcA) Family (TC 8.A.229)
============================================================

Transporter Classification Database family. Class 8: Accessory Factors Involved in Transport; subclass 8.A: Auxiliary transport proteins.

8,A.229. The Chlamydial Inclusion Membrane Protein, MrcA (MrcA) Family The obligate intracellular bacterium, Chlamydia trachomatis, replicates within a parasitophorous vacuole termed an inclusion. During development, host proteins critical for regulating intracellular calcium (Ca2+) homeostasis interact with the inclusion membrane. The inclusion membrane protein, MrcA, interacts with the inositol-trisphosphate receptor (IP3R), an ER cationic channel that conducts Ca2+. Stromal interaction molecule 1 (STIM1), an ER transmembrane protein important for regulating store-operated Ca2+ entry (SOCE), localizes to the inclusion membrane via an uncharacterized interaction. Chamberlain et al. 2022 examined Ca2+ mobilization in C. trachomatis infected cells. Utilizing a variety of Ca2+ indicators to assess changes in cytosolic Ca2+ concentration, they demonstrate that C. trachomatis impairs host cell SOCE. Ca2+ regulates many cellular signaling pathways. The SOCE-dependent NFAT/calcineurin signaling pathway is impaired in C. trachomatis infected HeLa cells and likely has major implications on host cell physiology as it relates to C. trachomatis pathogenesis.